Reaction: alpha-D-ribose 1-phosphate + guanine = 2'-deoxyguanosine + phosphate
Not balanced or not checked.
Compounds:
- alpha-D-ribose 1-phosphate (MNXM1103205; chebi:57720), C5H9O8P, charge -2, SMILES O=P([O-])([O-])O[C@H]1O[C@H](CO)[C@@H](O)[C@H]1O
- guanine (MNXM733114; chebi:16235), C5H5N5O, charge 0, SMILES NC1=NC2=C(N=CN2)C(=O)N1
- 2'-deoxyguanosine (MNXM647; chebi:17172), C10H13N5O4, charge 0, SMILES NC1=NC2=C(N=CN2[C@H]2C[C@H](O)[C@@H](CO)O2)C(=O)N1
- phosphate (MNXM9; chebi:43474), HO4P, charge -2, SMILES [H]OP(=O)([O-])[O-]

The same reaction in each source database:
- ModelSEED: Phosphate + Deoxyguanosine = Guanine + Ribose 1-phosphate

Names: purine-nucleoside phosphorylase; rll_116

Source identifiers: ModelSEED rxn11224
MetaNetX MNXR136568
